# hsa-miR-4503

Organism: Homo sapiens
Source: miRTarBase
Content: experimentally tested microRNA to target interactions; genes are those of the organism named

Weak evidence from HITS-CLIP, PMID 19536157 (5):
ZNF398, DCAF17, CAPS2, PDS5A, MYT1L

Weak evidence from HITS-CLIP, PMID 21572407 (1):
- SLC25A27 (solute carrier family 25 member 27)

Weak evidence from HITS-CLIP, PMID 23313552 (3):
INSIG1, PARD3, UTP18

Weak evidence from HITS-CLIP, PMID 23824327 (15):
- ACO1 (aconitase 1)
- CARD6 (caspase recruitment domain family member 6)
- CCDC127 (coiled-coil domain containing 127)
- FSTL4 (follistatin like 4)
- GALNT6 (polypeptide N-acetylgalactosaminyltransferase 6)
- IP6K1 (inositol hexakisphosphate kinase 1)
- MPV17L (MPV17 mitochondrial inner membrane protein like)
- NADSYN1 (NAD synthetase 1)
- PAOX (polyamine oxidase)
- PRPF4 (pre-mRNA splicing tri-snRNP complex factor PRPF4)
- RABGAP1 (RAB GTPase activating protein 1)
- SAMD5 (sterile alpha motif domain containing 5)
- SLC16A1 (solute carrier family 16 member 1)
- SPOP (speckle type BTB/POZ protein)
- UNC93A (unc-93 homolog A)

Weak evidence from HITS-CLIP, PMID 27418678 (4):
MPHOSPH8 RAB3IP MAP3K2 IFT56

Weak evidence from PAR-CLIP, PMID 20371350 (3):
ATXN1, TPD52, SESN3

Weak evidence from PAR-CLIP, PMID 21572407 (9):
PHC3 CLSPN SEC63 RBM7 RACGAP1 WARS2 LIMS1 CCND2 ZDHHC16

Weak evidence from PAR-CLIP, PMID 22012620 (5):
GABRA5, MYCN, PPP1CB, TRIM71, ZFP14

Weak evidence from PAR-CLIP, PMID 22100165 (5):
TASP1, PCBD2, VAT1L, ERP44, NDRG1

Weak evidence from PAR-CLIP, PMID 22291592 (3):
- CHD1 (chromodomain helicase DNA binding protein 1)
- IRF4 (interferon regulatory factor 4)
- PRDM6 (PR/SET domain 6)

Weak evidence from PAR-CLIP, PMID 23446348 (3):
FERRY3 USP42 PKNOX1

Weak evidence from PAR-CLIP, PMID 23592263 (5):
AGPAT5, AMOTL1, G3BP1, POFUT4, PXK

Weak evidence from PAR-CLIP, PMID 23708386 (1):
- CLTB (clathrin light chain B)

Weak evidence from PAR-CLIP, PMID 24398324 (5):
NHS, TSPYL1, LRIG2, ZBTB34, MORF4L1

Weak evidence from PAR-CLIP, PMID 26701625 (2):
HIGD2A, TK1

Weak evidence from PAR-CLIP, PMID 27292025 (2):
CD274, PTP4A1
